# retinol dehydrogenase 12
KEGG ortholog K11153
Symbol: RDH12
EC: 1.1.1.300

Reactions catalysed
* Retinol + NADP+ <=> Retinal + NADPH + H+ (R08379)
* 9-cis-Retinol + NADP+ <=> 9-cis-Retinal + NADPH + H+ (R08383)

Pathways
* Retinol metabolism (map00830)
* Metabolic pathways (map01100)
* Biosynthesis of cofactors (map01240)

Diseases
* Leber congenital amaurosis (H00837)

Functional classification
* Enzymes > 1. Oxidoreductases > 1.1  Acting on the CH-OH group of donors > 1.1.1  With NAD+ or NADP+ as acceptor > 1.1.1.300  NADP-retinol dehydrogenase

Genes in model organisms
* Homo sapiens (human): RDH12
* Mus musculus (house mouse): Rdh12
* Rattus norvegicus (rat): Rdh12
* Danio rerio (zebrafish): si:dkey-94e7.2, si:dkey-73n8.3, si:ch211-107o10.3, rdh12, rdh12l, zgc:112332, crdhl, crdh

Cross-references
* GO: 0052650

References
* Belyaeva OV et al. Biochemical properties of purified human retinol dehydrogenase 12 (RDH12): catalytic efficiency toward retinoids and C9 aldehydes and effects of cellular retinol-binding protein type I (CRBPI) and cellular retinaldehyde-binding protein (CRALBP) on the oxidation and reduction of retinoids. Biochemistry 44:7035-47 (2005) doi:10.1021/bi050226k
